MNXR160131: O-antigen group O:9 46 polymerase yielding a very long O antigen chain length (100 repeat units)

Reaction: [Undecaprenyl-diphosphate-galactose-(alpha 1->3)-rhamnose-(alpha 1->4)-mannose-(alpha1->3)-tyvelose] 100 (MNXM1092416) + 99 undecaprenyl diphosphate (MNXM1364680) = 100 Undecaprenyl-diphosphate-galactose-(alpha 1->3)-rhamnose-(alpha 1->4)-mannose-(alpha1->3)-tyvelose (MNXM1094353)
Not balanced or not checked.
Compounds:
- [Undecaprenyl-diphosphate-galactose-(alpha 1->3)-rhamnose-(alpha 1->4)-mannose-(alpha1->3)-tyvelose] 100 (MNXM1092416; biggM:OA9_46_VL)
- undecaprenyl diphosphate (MNXM1364680; chebi:53042), C55H92O7P2, charge 0, SMILES CC(C)=CCCC(C)=CCCC(C)=CCCC(C)=CCCC(C)=CCCC(C)=CCCC(C)=CCCC(C)=CCCC(C)=CCCC(C)=CCCC(C)=CCOP(=O)(O)OP(=O)(O)O
- Undecaprenyl-diphosphate-galactose-(alpha 1->3)-rhamnose-(alpha 1->4)-mannose-(alpha1->3)-tyvelose (MNXM1094353; biggM:udcdpgal_a1_3_rmn_a1_4_man_a1_3_tyv)

The same reaction in each source database:
- BiGG OA9_46PVL (O-antigen group O:9 46 polymerase yielding a very long O antigen chain length (100 repeat units)): 99 Undecaprenyl diphosphate + [Undecaprenyl-diphosphate-galactose-(alpha 1->3)-rhamnose-(alpha 1->4)-mannose-(alpha1->3)-tyvelose] 100 = 100 Undecaprenyl-diphosphate-galactose-(alpha 1->3)-rhamnose-(alpha 1->4)-mannose-(alpha1->3)-tyvelose
